N-acetylmuramate degradation in Escherichia coli O127:H6 (strain E2348/69 / EPEC)

Class: Amino-sugar metabolism

Member: N-acetylmuramic acid 6-phosphate etherase, gene murQ (E2348C_2613), UniProt B7UGC8, EC 4.2.1.126
  N-acetyl-D-muramate 6-phosphate + H2O = N-acetyl-D-glucosamine 6-phosphate + (R)-lactate [RHEA:26410]
  Evidence for the pathway: by sequence model
